# ZNF192 protein (gene ZNF192, UniProt A6QQG2, BMDBP02529)

Organism: Bos taurus
Type: enzyme
General function: Involved in transcription factor activity

## Associated metabolites
Zinc